MNXR150804: beta-PC-M6 10-oxidase

Reaction: 13-desoxypaxilline (MNXM1100319) + an oxidized flavin (MNXM729100) + 2 H2O (WATER) = beta-10-hydroxy-12-demethyl-11,12-dehydropaspaline (MNXM1100323) + a reduced flavin (MNXM728238) + O2 (MNXM735438)
Not balanced or not checked.
Compounds:
- 13-desoxypaxilline (MNXM1100319; chebi:187070), C27H33NO3, charge 0, SMILES CC(C)(O)[C@H]1O[C@H]2CC[C@@]3(C)[C@@H](CC[C@H]4CC5=C(NC6=C5C=CC=C6)[C@@]43C)C2=CC1=O
- an oxidized flavin (MNXM729100; chebi:60531), C12H8N4O2*, charge -1, SMILES [*]N1C2=CC(C)=C(C)C=C2N=C2C(=O)[N-]C(=O)N=C21
- H2O (WATER; mnx:WATER), H2O, charge 0, SMILES [H]O[H]
- beta-10-hydroxy-12-demethyl-11,12-dehydropaspaline (MNXM1100323; chebi:181929), C27H35NO3, charge 0, SMILES CC(C)(O)[C@H]1O[C@H]2CC[C@@]3(C)[C@@H](CC[C@H]4CC5=C(NC6=C5C=CC=C6)[C@@]43C)C2=C[C@H]1O
- a reduced flavin (MNXM728238; chebi:62787), C12H11N4O2*, charge 0, SMILES [*]N1C2=CC(C)=C(C)C=C2NC2=C1NC(=O)NC2=O
- O2 (MNXM735438; chebi:15379), O2, charge 0, SMILES O=O
EC numbers: 1.14.14

The same reaction in each source database:
- MetaCyc RXN-15500 (beta-PC-M6 10-oxidase): beta-10-hydroxy-12-demethyl-11,12-dehydropaspaline + dioxygen + a reduced [NADPH-hemoprotein reductase] => 13-desoxypaxilline + an oxidized [NADPH-hemoprotein reductase] + 2 H2O
